MNXR161835: Phospholipid: diacylglycerol acyltransferase (18:1(9Z)/16:1(9Z)/18:1(9Z))

Reaction: Phosphatidylethanolamine(14:0/18:1(9Z)) + 1,2-Diacyl-sn-glycerol (1-(9Z)-octadecenoyl,2-(9Z)-hexadecenoyl, 18:1(9Z)/16:1(9Z)) = Triacylglycerol (18:1(9Z)/16:1(9Z)/18:1(9Z)) + 1-tetradecanoyl-sn-glycero-3-phosphoethanolamine
Not balanced or not checked.
Compounds:
- Phosphatidylethanolamine(14:0/18:1(9Z)) (MNXM1093838; biggM:pe1401819Z)
- 1,2-Diacyl-sn-glycerol (1-(9Z)-octadecenoyl,2-(9Z)-hexadecenoyl, 18:1(9Z)/16:1(9Z)) (MNXM147343; biggM:12dgr1819Z1619Z)
- Triacylglycerol (18:1(9Z)/16:1(9Z)/18:1(9Z)) (MNXM1094217; biggM:tag1819Z1619Z1819Z)
- 1-tetradecanoyl-sn-glycero-3-phosphoethanolamine (MNXM1369092; chebi:84299), C19H40NO7P, charge 0, SMILES CCCCCCCCCCCCCC(=O)OC[C@@H](O)COP(=O)([O-])OCC[NH3+]

The same reaction in each source database:
- BiGG PLDAGAT_OLE_HDE_OLE_PE_9_c (Phospholipid: diacylglycerol acyltransferase (18:1(9Z)/16:1(9Z)/18:1(9Z))): 1-Acyl-sn-glycero-3-phosphoethanolamine (n-C14:0) + Triacylglycerol (18:1(9Z)/16:1(9Z)/18:1(9Z)) = 1,2-Diacyl-sn-glycerol (1-(9Z)-octadecenoyl,2-(9Z)-hexadecenoyl, 18:1(9Z)/16:1(9Z)) + Phosphatidylethanolamine(14:0/18:1(9Z))
